Isopentenyl diphosphate biosynthesis via DXP pathway in Clostridium botulinum (strain Langeland / NCTC 10281 / Type F)

Class: Isoprenoid biosynthesis

Sub-pathway: isopentenyl diphosphate from 1-deoxy-D-xylulose 5-phosphate
Step 1 of 6: 1-deoxy-D-xylulose 5-phosphate reductoisomerase, gene dxr (CLI_2482), UniProt A7GG14, EC 1.1.1.267
  1-deoxy-D-xylulose 5-phosphate + NADPH + H(+) => 2-C-methyl-D-erythritol 4-phosphate + NADP(+) [RHEA:13717]
  Cofactors: Mg(2+), Mn(2+)
  Evidence for the pathway: by sequence model
Step 2 of 6: 2-C-methyl-D-erythritol 4-phosphate cytidylyltransferase, gene ispD (CLI_3691), UniProt A7GJ99, EC 2.7.7.60
  2-C-methyl-D-erythritol 4-phosphate + CTP + H(+) = 4-CDP-2-C-methyl-D-erythritol + diphosphate [RHEA:13429]
  Function: Catalyzes the formation of 4-diphosphocytidyl-2-C-methyl-D-erythritol from CTP and 2-C-methyl-D-erythritol 4-phosphate (MEP).
  Evidence for the pathway: by sequence model
Step 3 of 6: 4-diphosphocytidyl-2-C-methyl-D-erythritol kinase, gene ispE (CLI_0176), UniProt A7G9M4, EC 2.7.1.148
  4-CDP-2-C-methyl-D-erythritol + ATP = 4-CDP-2-C-methyl-D-erythritol 2-phosphate + ADP + H(+) [RHEA:18437]
  Function: Catalyzes the phosphorylation of the position 2 hydroxy group of 4-diphosphocytidyl-2C-methyl-D-erythritol.
  Evidence for the pathway: by sequence model
Step 4 of 6: 2-C-methyl-D-erythritol 2,4-cyclodiphosphate synthase, gene ispF (CLI_0123), UniProt A7G9H1, EC 4.6.1.12
  4-CDP-2-C-methyl-D-erythritol 2-phosphate = 2-C-methyl-D-erythritol 2,4-cyclic diphosphate + CMP [RHEA:23864]
  Cofactors: a divalent metal cation
  Function: Involved in the biosynthesis of isopentenyl diphosphate (IPP) and dimethylallyl diphosphate (DMAPP), two major building blocks of isoprenoid compounds. Catalyzes the conversion of 4-diphosphocytidyl-2-C-methyl-D-erythritol 2-phosphate (CDP-ME2P) to 2-C-methyl-D-erythritol 2,4-cyclodiphosphate (ME-CPP) with a corresponding release of cytidine 5-monophosphate (CMP).
  Evidence for the pathway: by sequence model
